Organism: Escherichia coli K-12 MG1655
Source: ECMDB

Reactions of these enzymes among the pathway's metabolites
1. L-Arginine + Adenosine triphosphate + Water => L-Arginine + Adenosine diphosphate + Phosphate + Hydrogen ion + ADP; enzyme: ABC transporter arginine-binding protein 1 (artJ), Arginine ABC transporter permease protein ArtM (artM), Arginine ABC transporter permease protein ArtQ (artQ), Arginine transport ATP-binding protein ArtP (artP)
2. L-Methionine + Adenosine triphosphate + Water => Adenosine diphosphate + Phosphate + Hydrogen ion + L-Methionine + ADP; enzyme: D-methionine transport system permease protein metI (metI), D-methionine-binding lipoprotein metQ (metQ), Methionine import ATP-binding protein MetN (metN)
3. L-Methionine + Adenosine triphosphate + Water => Adenosine diphosphate + Pyrophosphate + Hydrogen ion + L-Methionine + ADP; enzyme: D-methionine transport system permease protein metI (metI), D-methionine-binding lipoprotein metQ (metQ), Methionine import ATP-binding protein MetN (metN)
4. L-Aspartic acid + Adenosine triphosphate + Water => Adenosine diphosphate + Phosphate + Hydrogen ion + L-Aspartic acid + ADP; enzyme: Glutamate/aspartate periplasmic-binding protein (gltI), Glutamate/aspartate transport ATP-binding protein gltL (gltL), Glutamate/aspartate transport system permease protein gltJ (gltJ), Glutamate/aspartate transport system permease protein gltK (gltK)
5. L-Glutamine + Adenosine triphosphate + Water => Adenosine diphosphate + Phosphate + Hydrogen ion + L-Glutamine + ADP; enzyme: Glutamine transport ATP-binding protein glnQ (glnQ), Glutamine transport system permease protein glnP (glnP), Glutamine-binding periplasmic protein (glnH)
6. L-Proline + Adenosine triphosphate + Water => L-Proline + Adenosine diphosphate + Phosphate + Hydrogen ion + ADP; enzyme: Glycine betaine-binding periplasmic protein (proX), Glycine betaine/L-proline transport ATP-binding protein proV (proV), Glycine betaine/L-proline transport system permease protein proW (proW)
7. L-Leucine + Adenosine triphosphate + Water => L-Leucine + Adenosine diphosphate + Phosphate + Hydrogen ion + ADP; enzyme: High-affinity branched-chain amino acid transport ATP-binding protein livF (livF), High-affinity branched-chain amino acid transport ATP-binding protein livG (livG), High-affinity branched-chain amino acid transport system permease protein livH (livH), High-affinity branched-chain amino acid transport system permease protein livM (livM), Leu/Ile/Val-binding protein (livJ)
8. L-Valine + Adenosine triphosphate + Water => L-Valine + Adenosine diphosphate + Pyrophosphate + Hydrogen ion + ADP; enzyme: High-affinity branched-chain amino acid transport ATP-binding protein livF (livF), High-affinity branched-chain amino acid transport ATP-binding protein livG (livG), High-affinity branched-chain amino acid transport system permease protein livH (livH), High-affinity branched-chain amino acid transport system permease protein livM (livM), Leu/Ile/Val-binding protein (livJ)
9. L-Isoleucine + Adenosine triphosphate + Water => L-Isoleucine + Adenosine diphosphate + Phosphate + Hydrogen ion + ADP; enzyme: High-affinity branched-chain amino acid transport ATP-binding protein livF (livF), High-affinity branched-chain amino acid transport ATP-binding protein livG (livG), High-affinity branched-chain amino acid transport system permease protein livH (livH), High-affinity branched-chain amino acid transport system permease protein livM (livM), Leu/Ile/Val-binding protein (livJ)
10. L-Histidine + Adenosine triphosphate + Water => Adenosine diphosphate + Phosphate + Hydrogen ion + L-Histidine + ADP; enzyme: Histidine transport ATP-binding protein hisP (hisP), Histidine transport system permease protein hisM (hisM), Histidine transport system permease protein hisQ (hisQ), Histidine-binding periplasmic protein (hisJ)
11. L-Lysine + Adenosine triphosphate + Water => Adenosine diphosphate + Phosphate + Hydrogen ion + L-Lysine + ADP; enzyme: Histidine transport ATP-binding protein hisP (hisP), Histidine transport system permease protein hisM (hisM), Histidine transport system permease protein hisQ (hisQ), Lysine-arginine-ornithine-binding periplasmic protein (argT)

Proteins
ABC transporter arginine-binding protein 1 (artJ, b0860, P30860); Alanyl-tRNA synthetase (alaS, b2697, P00957); Arginine ABC transporter permease protein ArtM (artM, Z1091, P0AE32); Arginine ABC transporter permease protein ArtQ (artQ, b0862, P0AE34); Arginine transport ATP-binding protein ArtP (artP, b0864, P0AAF6); Arginyl-tRNA synthetase (argS, b1876, P11875); Aromatic amino acid transport protein AroP (aroP, b0112, P15993); Asparaginyl-tRNA synthetase (asnS, b0930, P0A8M0); Aspartyl-tRNA synthetase (aspS, b1866, P21889); Cysteinyl-tRNA synthetase (cysS, b0526, P21888); D-methionine transport system permease protein metI (metI, b0198, P31547); D-methionine-binding lipoprotein metQ (metQ, b0197, P28635); D-serine/D-alanine/glycine transporter (cycA, Z5819, P0AAE1); Glutamate/aspartate periplasmic-binding protein (gltI, b0655, P37902); Glutamate/aspartate transport ATP-binding protein gltL (gltL, b0652, P0AAG3); Glutamate/aspartate transport system permease protein gltJ (gltJ, b0654, P0AER3); Glutamate/aspartate transport system permease protein gltK (gltK, b0653, P0AER5); Glutamine transport ATP-binding protein glnQ (glnQ, b0809, P10346); Glutamine transport system permease protein glnP (glnP, b0810, P0AEQ6); Glutamine-binding periplasmic protein (glnH, b0811, P0AEQ3); Glutaminyl-tRNA synthetase (glnS, b0680, P00962); Glutamyl-tRNA synthetase (gltX, b2400, P04805); Glycine betaine-binding periplasmic protein (proX, b2679, P0AFM2); Glycine betaine/L-proline transport ATP-binding protein proV (proV, b2677, P14175); Glycine betaine/L-proline transport system permease protein proW (proW, b2678, P14176); Glycyl-tRNA synthetase alpha subunit (glyQ, b3560, P00960); Glycyl-tRNA synthetase beta subunit (glyS, b3559, P00961); High-affinity branched-chain amino acid transport ATP-binding protein livF (livF, b3454, P22731); High-affinity branched-chain amino acid transport ATP-binding protein livG (livG, b3455, P0A9S7); High-affinity branched-chain amino acid transport system permease protein livH (livH, b3457, P0AEX7); High-affinity branched-chain amino acid transport system permease protein livM (livM, b3456, P22729); Histidine transport ATP-binding protein hisP (hisP, b2306, P07109); Histidine transport system permease protein hisM (hisM, b2307, P0AEU3); Histidine transport system permease protein hisQ (hisQ, b2308, P52094); Histidine-binding periplasmic protein (hisJ, b2309, P0AEU0); Histidyl-tRNA synthetase (hisS, b2514, P60906); Isoleucyl-tRNA synthetase (ileS, b0026, P00956); L-asparagine permease (ansP, b1453, P77610); Leu/Ile/Val-binding protein (livJ, b3460, P0AD96); Leucyl-tRNA synthetase (leuS, b0642, P07813); Lysine-arginine-ornithine-binding periplasmic protein (argT, b2310, P09551); Lysyl-tRNA synthetase, heat inducible (lysU, b4129, P0A8N5); Methionine import ATP-binding protein MetN (metN, b0199, P30750); Methionyl-tRNA synthetase (metG, b2114, P00959); Phenylalanyl-tRNA synthetase alpha chain (pheS, b1714, P08312); Phenylalanyl-tRNA synthetase beta chain (pheT, b1713, P07395); Prolyl-tRNA synthetase (proS, b0194, P16659); Seryl-tRNA synthetase (serS, b0893, P0A8L1); Threonine/serine transporter tdcC (tdcC, ECDH10B_3290, B1XGT1); Tryptophanyl-tRNA synthetase (trpS, b3384, P00954); Tyrosyl-tRNA synthetase (tyrS, b1637, P0AGJ9); Valyl-tRNA synthetase (valS, b4258, P07118)

Metabolites
ADP; Adenosine monophosphate; Adenosine triphosphate; Glycine; Hydrogen ion; L-Alanine; L-Arginine; L-Asparagine; L-Aspartic acid; L-Cysteine; L-Glutamate; L-Glutamine; L-Histidine; L-Isoleucine; L-Leucine; L-Lysine; L-Methionine; L-Phenylalanine; L-Proline; L-Serine; L-Threonine; L-Tryptophan; L-Tyrosine; L-Valine; Phosphate; Pyrophosphate; Water

Pathway: tRNA charging (PW000799)